Reaction: Acceptor + 7alpha-Hydroxytestosterone <-> Reduced acceptor + 7alpha-Hydroxyandrost-4-ene-3,17-dione (SABIO-RK)